Organism: Homo sapiens

Regulation collected from pathway and interaction resources:
- SMARCA4 (SWI/SNF-related matrix-associated actin-dependent regulator of chromatin subfamily A member 4) regulates transcription of [this gene product] [PAZAR; PMID 19505939]

Intercellular roles and location: cell surface, ion channel, peripheral, plasma membrane, receptor, transmembrane, transporter

Target: CLCNKB
Identifier: P51801
Protein name: Chloride channel protein ClC-Kb